[glutamine synthetase] adenylyltransferase / [glutamine synthetase]-adenylyl-L-tyrosine phosphorylase
KEGG ortholog K00982
Symbol: glnE
EC: 2.7.7.42, 2.7.7.89

## Functional classification
KEGG Orthology (KO) > Not Included in Pathway or Brite > Unclassified: metabolism > Enzymes with EC numbers
Enzymes > 2. Transferases > 2.7  Transferring phosphorus-containing groups > 2.7.7  Nucleotidyltransferases > 2.7.7.42  [glutamine synthetase] adenylyltransferase
Enzymes > 2. Transferases > 2.7  Transferring phosphorus-containing groups > 2.7.7  Nucleotidyltransferases > 2.7.7.89  [glutamine synthetase]-adenylyl-L-tyrosine phosphorylase

## Genes in model organisms
Escherichia coli K-12 MG1655: glnE
Mycobacterium tuberculosis H37Rv: glnE
Pseudomonas aeruginosa PAO1: glnE

## Cross-references
COG: COG1391
GO: 0008882

## References
van Heeswijk WC et al. The genes of the glutamine synthetase adenylylation cascade are not regulated by nitrogen in Escherichia coli. Mol Microbiol 9:443-57 (1993) PMID:8412694
Fink D et al. Nitrogen metabolism in Streptomyces coelicolor A3(2): modification of glutamine synthetase I by an adenylyltransferase. Microbiology 145 ( Pt 9):2313-22 (1999) doi:10.1099/00221287-145-9-2313
Xu Y et al. Structure of the N-terminal domain of Escherichia coli glutamine synthetase adenylyltransferase. Structure 12:861-9 (2004) doi:10.1016/j.str.2004.02.029
